Reaction: PMF [side 1] + L-alanine [side 2] + 2 Na(+) [side 2] = PMF [side 2] + L-alanine [side 1] + 2 Na(+) [side 1]
Mass and charge balanced. Transport between compartments.

The same reaction in each source database:
- BiGG: L-Alanine [cytosol] + 2 Sodium [cytosol] + H+ [extracellular] = H+ [cytosol] + L-Alanine [extracellular] + 2 Sodium [extracellular]
- VMH: h [cytosol] + 2 Sodium [extracellular] + L-alanine [extracellular] => h [extracellular] + 2 Sodium [cytosol] + L-alanine [cytosol]

Names: Alanine transport (Na, H coupled)

Source identifiers: BiGG ALAtN1, VMH ALAtN1
MetaNetX MNXR95705
